SATB2 (Homo sapiens): relations recorded in Comparative Toxicogenomics Database
Gene-to-gene relations here were derived automatically, often by joining two papers through a shared chemical. They need not mean that one gene acts on the other.

SATB2 has its expression controlled by ESR2 [PMID 20404318]; EZH2 [PMID 26424790]; MIR31 [PMID 29603397]; NOG [PMID 27188386].
SATB2 has its state changed by AQP7 [PMID 11972053, 32406909]; AQP9 [PMID 11972053, 19341753, 32406909]; AS3MT [PMID 28537708, 32406909]; CTSL [PMID 23968587, 32406909]; GSTO1 [PMID 16930657, 32406909]; PNP [PMID 12928150, 19248796, 32406909]; SLCO1B1 [PMID 16479312, 32406909].
SATB2 is affected by 17beta-estradiol [PMID 14699072, 20404318]; 2,3,7,8-tetrachlorodibenzodioxine [PMID 20106945, 21632981, 24058054, 27913140, 32109520]; Arsenic Trioxide [PMID 15761015]; CGP 52608 [PMID 28238834]; Cuprizon [PMID 34122009]; FR900359 [PMID 37730182]; L-ascorbic acid [PMID 26424790]; acrylamide [PMID 32763439]; aflatoxin B1 [PMID 20106945, 27153756, 30157460]; all-trans-retinoic acid [PMID 33167477]; amosite asbestos [PMID 29626692]; aristolochic acid A [PMID 33212167]; arsenite(3-) [PMID 32406909]; benzatropine [PMID 34122009]; benzo[a]pyrene [PMID 20106945, 21632981, 27901495]; benzo[a]pyrene diol epoxide I [PMID 20382639]; bis(2-ethylhexyl) phthalate [PMID 31163220]; butanal [PMID 26079696]; cadmium atom [PMID 35301059]; caffeine [PMID 35688186]; carbamazepine [PMID 25979313]; chromium atom [PMID 21437242]; cisplatin [PMID 27392435]; clozapine [PMID 34122009]; coumestrol [PMID 19167446].
SATB2 is affected by crocidolite asbestos [PMID 29626692]; dexamethasone [PMID 26424790]; dicrotophos [PMID 28302478]; dorsomorphin [PMID 27188386]; endosulfan [PMID 30090376]; formaldehyde [PMID 23416264]; glycerol 2-phosphate [PMID 26424790]; haloperidol [PMID 34122009]; lead(0) [PMID 19921347]; mercury dibromide [PMID 26272509, 27188386]; methylisothiazolinone [PMID 31629900]; nickel atom [PMID 26780400]; nickel sulfate [PMID 22714537]; p-chloromercuribenzoic acid [PMID 26272509, 27188386]; paracetamol [PMID 22230336]; potassium chromate [PMID 22714537]; quercetin [PMID 21632981]; sodium arsenite [PMID 22714537, 28589171, 29603397]; sodium dodecyl sulfate [PMID 31734321]; sunitinib [PMID 31533062]; temozolomide [PMID 31758290]; trichostatin A [PMID 24935251]; valproic acid [PMID 23179753, 24383497, 24935251, 25979313, 26272509, 27188386 and 2 more].
SATB2 is in a complex with G3BP1; RORA.